MNXR97423: Dihydoorotic acid dehydrogenase (quinone10)

Reaction: ubiquinol-10 [side 1] + orotate [side 2] = ubiquinone-10 [side 1] + (S)-dihydroorotate [side 2]
Mass and charge balanced. Transport between compartments.
Compounds:
- ubiquinol-10 (MNXM1108515; chebi:64183), C59H92O4, charge 0, SMILES COC1=C(O)C(C)=C(C/C=C(\C)CC/C=C(\C)CC/C=C(\C)CC/C=C(\C)CC/C=C(\C)CC/C=C(\C)CC/C=C(\C)CC/C=C(\C)CC/C=C(\C)CCC=C(C)C)C(O)=C1OC
- orotate (MNXM235; chebi:30839), C5H3N2O4, charge -1, SMILES O=C1C=C(C(=O)[O-])NC(=O)N1
- ubiquinone-10 (MNXM1364539; chebi:46245), C59H90O4, charge 0, SMILES COC1=C(OC)C(=O)C(C/C=C(\C)CC/C=C(\C)CC/C=C(\C)CC/C=C(\C)CC/C=C(\C)CC/C=C(\C)CC/C=C(\C)CC/C=C(\C)CC/C=C(\C)CCC=C(C)C)=C(C)C1=O
- (S)-dihydroorotate (MNXM252; chebi:30864), C5H5N2O4, charge -1, SMILES O=C1C[C@@H](C(=O)[O-])NC(=O)N1

The same reaction in each source database:
- BiGG DHORD9 (Dihydoorotic acid dehydrogenase (quinone10)): Orotate C5H3N2O4 [cytosol] + Ubiquinol-10 [mitochondrion] = (S)-Dihydroorotate [cytosol] + Ubiquinone-10 [mitochondrion]
- VMH DHORD9: ubiquinone-10 [mitochondrion] + (S)-dihydroorotate [cytosol] => Ubiquinol-10 [mitochondrion] + Orotate [cytosol]
